MNXR156238: CDP-ethanolamine: diacylglycerol ethanolamine phosphotransferase (18:2(9Z,12Z)/14:0)

Reaction: 1,2-Diacyl-sn-glycerol(18:2(9Z,12Z)/14:0) + CDP-ethanolamine = Phosphatidylethanolamine(18:2(9Z,12Z)/14:0) + CMP
Not balanced or not checked.

The same reaction in each source database:
- BiGG ETHAPT_LNA_MYRS_c (CDP-ethanolamine: diacylglycerol ethanolamine phosphotransferase (18:2(9Z,12Z)/14:0)): CMP C9H12N3O8P + H+ + Phosphatidylethanolamine(18:2(9Z,12Z)/14:0) = CDPethanolamine C11H19N4O11P2 + 1,2-Diacyl-sn-glycerol(18:2(9Z,12Z)/14:0)
